Pathway figure: Scheme showing interaction(s) between cGAS-STING pathway and EFAs and its relationship with cytokines, metabolism and thermogenesis
Paper: Lipoxin A4 (LXA4) as a Potential Drug for Autoimmune Uveitis. Undurti Narasimha Das, et al. Balkan Med J. 2025 Oct;42(6). PMC12576509, F2
Candidate Homo sapiens genes, from OCR of the figure and alias matching: FADS2, TNF, UCP1

Caption: Scheme showing interaction(s) between cGAS-STING pathway and EFAs and its relationship with cytokines, metabolism and thermogenesis. The stimulator of interferon (STING) genes regulates cytoplasmic nucleic acid [such as micronucleus (MN)] associated inflammatory responses. STING regulates polyunsaturated fatty acids (PUFAs or EFAs) metabolism and EFAs and their metabolites inhibit STING-dependent inflammation. This cross regulation is central to the maintenance of metabolic homeostasis, inflammatory events and immune responses. The protein encoded by the FADS2 gene is a member of the fatty acid desaturase (FADS) gene family that acts on EFAs to convert them to their long-chain metabolites. MN containing cells are increased in uveitis. EFAs and their long-chain metabolites have anti-viral, anti-diabetic and immune and inflammation regulatory functions.EFA, essential fatty acid; IL-6, interleukin-6; TNF-α, tumor necrosis factor-alpha, DHA, docosahexaenoic acid; AA, arachidonic acid; LA, linoleic acid, ALA, alpha-linolenic acid
